# androst-4-ene-3,17-dione,hydrogen-donor:oxygen oxidoreductase (13-hydroxylating, lactonizing)
KEGG reaction R01833

[Equation]
Androstenedione + Reduced acceptor + Oxygen <=> Testololactone + Acceptor + H2O

[Compounds]
H2O (C00001, H2O)
Oxygen (C00007, O2)
Acceptor (C00028)
Reduced acceptor (C00030)
Androstenedione (C00280, C19H26O2)
Testololactone (C04676, C19H26O3)

[Substrate-product pairs]
Androstenedione / Testololactone (RC00605)

[Pathways]
Steroid hormone biosynthesis (map00140)

[Enzymes]
androst-4-ene-3,17-dione monooxygenase (EC 1.14.99.12)

[Cross-references]
RHEA: 22699
